Target: UPP2
Organism: Homo sapiens
Identifier: O95045
Protein name: Uridine phosphorylase 2

Regulation collected from pathway and interaction resources:
E2F4 (Transcription factor E2F4) regulates transcription of UPP2 [HTRIdb; PMID 17531812]
Binding partners, no direction known: UPP2 [HINT, HuRI, IntAct; PMID 21855639, 26871637, 25416956, 29892012, 31515488, 32296183]

Intercellular roles and location: intracellular, transmembrane